EC 6.2.2.3: thiazoline synthase

Class: Ligases (EC 6.-.-.-) > Forming carbon-sulfur bonds (EC 6.2.-.-) > Amide--thiol ligases (EC 6.2.2.-)
Reaction catalysed:
- L-amino acyl-L-cysteinyl-[protein] + ATP = (1S,4R)-2-(C-substituted-aminomethyl)-4-acyl-2-thiazoline-[protein] + ADP + phosphate + H(+)
Rhea reactions: L-amino acyl-L-cysteinyl-[protein] + ATP = (1S,4R)-2-(C-substituted-aminomethyl)-4-acyl-2-thiazoline-[protein] + ADP + phosphate + H(+) (RHEA:63348)
Comments:
- Requires Mg(2+).
- The enzyme, which participates in the biosynthesis of some ribosomal peptide natural products (RiPPs) such as the trunkamides, converts L-cysteine residues to thiazoline rings.
- The enzyme requires two domains - a cyclodehydratase domain, known as a YcaO domain, and a substrate recognition domain (RRE domain) that controls the regiospecificity of the enzyme.
- The RRE domain can either be fused to the YcaO domain or occur as a separate protein; however both domains are required for activity.
- The enzyme can process multiple L-cysteine residues within the same substrate peptide, and all enzymes characterized so far follow a defined order, starting with the L-cysteine closest to the C-terminus.
- The reaction involves phosphorylation of the preceding ribosomal peptide backbone amide bond, forming ADP and a phosphorylated intermediate, followed by release of the phosphate group.
- In some cases the enzyme catalyzes a side reaction in which the phosphorylated intermediate reacts with ADP to form AMP and diphosphate.
- This activity is also catalyzed by the related enzyme EC 6.2.2.2.
- That enzyme differs by having an RRE domain that also recognizes L-serine and L-threonine residues, which are converted to oxazoline and methyloxazoline rings, respectively.
